Organism: Homo sapiens

Steps in order:

1. Hydrolysis
Bid -> tBid
Compartment: cytosol
Catalysed by: Caspase8, obsolete activation of pro-apoptotic gene products
Where:
  Caspase8 = complex of caspase8 caspase domain, caspase8 caspase domain
  caspase8 caspase domain = complex of p18, p10
  p18: any of CASP8
  p10: any of CASP8
Evidence (PubMed): 16200196
Leads to: step 2

2. Translocation
tBid [cytosol] -> tBid [mitochondrial outer membrane]
Evidence (PubMed): 16200196
Leads to: step 3

3. Activation
Bax -> Bax
Compartment: mitochondrial outer membrane
Regulated by: tBid
Evidence (PubMed): 16200196
Leads to: step 4

4. Binding
Bax -> Bax oligomer
Compartment: mitochondrial outer membrane
Where:
  Bax oligomer = complex of Bax
Evidence (PubMed): 16200196
Leads to: step 5

5. Translocation
Cytochrome C [mitochondrial intermembrane space] -> Cytochrome C [cytosol]
Regulated by: Bax oligomer [mitochondrial outer membrane]
Where:
  Cytochrome C: any of CYCS
Evidence (PubMed): 16200196

6. Binding
TNF alpha trimer [extracellular] + TNFR1 [integral component of plasma membrane] -> TNF alpha:TNFR1 [plasma membrane]
Where:
  TNF alpha trimer = complex of TNF alpha, TNF alpha, TNF alpha
  TNF alpha: any of TNF
  TNFR1: any of TNFRSF1A
  TNF alpha:TNFR1 = complex of TNF alpha trimer, TNFR1
Evidence (PubMed): 15653317, 16537970
Leads to: step 7

7. Binding
TNFR1 + TNFR1 + TNFR1 -> TNFR1 trimer
Compartment: integral component of plasma membrane
Where:
  TNFR1 trimer = complex of TNFR1, TNFR1, TNFR1
Evidence (PubMed): 15653317, 16537970
Leads to: step 8

8. Binding
TRADD [extrinsic component of cytoplasmic side of plasma membrane] + TNFR1 trimer [integral component of plasma membrane] -> TNFR1 trimer:TRADD [plasma membrane]
Where:
  TNFR1 trimer:TRADD = complex of TNFR1 trimer, TRADD
Evidence (PubMed): 15653317, 16537970
Leads to: step 12, step 11, step 9

9. Binding
TRADD + TRAF2 -> TRADD:TRAF2
Compartment: extrinsic component of cytoplasmic side of plasma membrane
Where:
  TRAF2: any of TRAF2
  TRADD:TRAF2 = complex of TRAF2, TRADD
Evidence (PubMed): 12655295, 16537970
Leads to: step 10

10. Binding
ASK1 [cytosol] + TRAF2 [extrinsic component of cytoplasmic side of plasma membrane] -> TRAF2:ASK1 [cytosol]
Where:
  ASK1: any of MAP3K5
  TRAF2:ASK1 = complex of ASK1, TRAF2
Evidence (PubMed): 16537970

11. Binding
FADD + TRADD -> TRADD:FADD
Compartment: extrinsic component of cytoplasmic side of plasma membrane
Where:
  FADD: any of FADD
  TRADD:FADD = complex of FADD, TRADD
Evidence (PubMed): 15653317, 16537970

12. Binding
RIP + TRADD -> TRADD:RIP
Compartment: extrinsic component of cytoplasmic side of plasma membrane
Where:
  RIP: any of RIPK2, RIPK3, RIPK1
  TRADD:RIP = complex of RIP, TRADD
Evidence (PubMed): 15653317, 16537970

13. Ubiquitination reaction
c-FLIP -> c-FLIP_ub {ubiquitinated}
Compartment: cytosol
Catalysed by: Itch_p {phosphorylated}
Where:
  c-FLIP: any of CFLAR
  c-FLIP_ub: any of CFLAR
  Itch_p: any of ITCH
Evidence (PubMed): 16469705, 16537970
Leads to: step 14

14. Proteasome degradation
c-FLIP_ub {ubiquitinated} -> (degraded)
Compartment: cytosol
Catalysed by: 26S proteasome
Evidence (PubMed): 16469705, 16537970

Genes (sub-pathways included) (37): APAF1, BAX, BID, CASP3, CASP8, CASP9, CFLAR, CHUK, CYCS, FADD, IGS_0000018, IGS_0000019, IGS_0000021, IGS_0000040, IKBKB, IKBKG, IMR_0100839, ITCH, JUN, MAP2K4, MAP2K7, MAP3K5, MAPK10, MAPK8, MAPK9, NFKB1, NFKBIA, NFKBIB, NFKBIE, RELA, RIPK1, RIPK2, RIPK3, TNF, TNFRSF1A, TRADD, TRAF2

These steps make up the pathway: TNFR1 signaling pathway ( TNFR1 signaling pathway )
INOH (Pathway Commons 12) P203

Child pathways:
- Caspase8 activation signaling ( TNFR1 signaling pathway ) (followed by: )
- Gene expression of c-FLIP ( TNFR1 signaling pathway ) (followed by: )
- JNK cascade ( TNFR1 signaling pathway ) (followed by: )
- JNK cascade ( TNFR1 signaling pathway )
- Caspase3 activation signaling ( TNFR1 signaling pathway )
- Caspase3 activation signaling ( TNFR1 signaling pathway )
- IKK-NFkB cascade ( TNFR1 signaling pathway )
- Caspase9 activation signaling ( TNFR1 signaling pathway )

Evidence (PubMed): 15653317, 16537970